1-phosphatidylinositol 4,5-bisphosphate phosphodiesterase gamma_1 (1-phosphatidylinositol 4,5-bisphosphate phosphodiesterase gamma-1, PLCG1, UniProt P19174)

Organism: Homo sapiens
EC: 3.1.4.11

Function
Mediates the production of the second messenger molecules diacylglycerol (DAG) and inositol 1,4,5-trisphosphate (IP3). Plays an important role in the regulation of intracellular signaling cascades. Becomes activated in response to ligand-mediated activation of receptor-type tyrosine kinases, such as PDGFRA, PDGFRB, FGFR1, FGFR2, FGFR3 and FGFR4. Plays a role in actin reorganization and cell migration.

Regulation
1-phosphatidylinositol 4,5-bisphosphate phosphodiesterase gamma_1 activates (+) phosphatidylinositol 4,5-diphosphate